G13033 (cpd29792) in ModelSEED biochemistry

Formed in:
- H2O + G06780 <=> Sulfate + G13033 (rxn34320)
Consumed in:
- H2O + G13033 <=> N-Acetyl-D-chondrosamine + G08421 (rxn31349, EC 3.2.1.52)